Type: synthetic organic

Targets:
leucine rich repeat kinase 2 [LRRK2] (inhibitor, inhibition; pKi 6.6; human; PMID 29330524)
mitogen-activated protein kinase kinase kinase 14 [Map3k14] (inhibitor, inhibition; pKi 9.4; mouse; PMID 29330524)
mitogen-activated protein kinase kinase kinase 14 [MAP3K14] (inhibitor, inhibition, selective; pKi 9.6; human; PMID 29330524)
mitogen-activated protein kinase kinase kinase kinase 5 [MAP4K5] (inhibitor, inhibition; pKi 7.3; human; PMID 29330524)
protein kinase D1 [PRKD1] (inhibitor, inhibition; pKi 7.1; human; PMID 29330524)

Ligand: NIK SMI1